4-hydroxymephenytoin
Homo sapiens, Comparative Toxicogenomics Database, MeSH C025687

Interactions in context:
- CYP2C19 protein results in increased chemical synthesis of 4-hydroxymephenytoin (PMID 12401345, 15155557, 21915887)
- [CYP2C19 protein results in increased hydroxylation of Mephenytoin] which results in increased chemical synthesis of 4-hydroxymephenytoin (PMID 35748891)
- [CYP2C19 protein results in increased metabolism of Mephenytoin] which results in increased chemical synthesis of 4-hydroxymephenytoin (PMID 25084468, 35366062)
- Fluoxetine inhibits the reaction [CYP2C19 protein results in increased chemical synthesis of 4-hydroxymephenytoin] (PMID 21915887)
- Omeprazole inhibits the reaction [CYP2C19 protein results in increased chemical synthesis of 4-hydroxymephenytoin] (PMID 21915887)

Effects on cell and tissue processes:
- [[1,3-cyclohexanedione analog results in increased negative regulation of monooxygenase activity] which results in decreased oxidation of Mephenytoin] which results in decreased chemical synthesis of 4-hydroxymephenytoin, in Microsomes, Liver (PMID 28726718)
- [[[Acetylcysteine co-treated with N(alpha)-acetyllysine] results in increased negative regulation of monooxygenase activity] which results in decreased oxidation of Mephenytoin] which results in decreased chemical synthesis of 4-hydroxymephenytoin, in Microsomes, Liver (PMID 28726718)
- [[Acetylcysteine results in increased negative regulation of monooxygenase activity] which results in decreased oxidation of Mephenytoin] which results in decreased chemical synthesis of 4-hydroxymephenytoin, in Microsomes, Liver (PMID 28726718)
- [[Ascorbic Acid results in increased negative regulation of monooxygenase activity] which results in decreased oxidation of Mephenytoin] which results in decreased chemical synthesis of 4-hydroxymephenytoin, in Microsomes, Liver (PMID 28726718)
- [[Dithiothreitol results in increased negative regulation of monooxygenase activity] which results in decreased oxidation of Mephenytoin] which results in decreased chemical synthesis of 4-hydroxymephenytoin, in Microsomes, Liver (PMID 28726718)
- [[Mercaptoethanol results in increased negative regulation of monooxygenase activity] which results in decreased oxidation of Mephenytoin] which results in decreased chemical synthesis of 4-hydroxymephenytoin, in Microsomes, Liver (PMID 28726718)
- [[morpholine results in increased negative regulation of monooxygenase activity] which results in decreased oxidation of Mephenytoin] which results in decreased chemical synthesis of 4-hydroxymephenytoin, in Microsomes, Liver (PMID 28726718)
- [[N-methylpiperidine results in increased negative regulation of monooxygenase activity] which results in decreased oxidation of Mephenytoin] which results in decreased chemical synthesis of 4-hydroxymephenytoin, in Microsomes, Liver (PMID 28726718)
- [[thiocyanate results in increased negative regulation of monooxygenase activity] which results in decreased oxidation of Mephenytoin] which results in decreased chemical synthesis of 4-hydroxymephenytoin, in Microsomes, Liver (PMID 28726718)
- [[tris(2-carboxyethyl)phosphine results in increased negative regulation of monooxygenase activity] which results in decreased oxidation of Mephenytoin] which results in decreased chemical synthesis of 4-hydroxymephenytoin, in Microsomes, Liver (PMID 28726718)
- [[Ethylmaleimide results in increased positive regulation of monooxygenase activity] which results in increased oxidation of Mephenytoin] which results in increased chemical synthesis of 4-hydroxymephenytoin, in Microsomes, Liver (PMID 28726718)
- [[N-methylmaleimide results in increased positive regulation of monooxygenase activity] which results in increased oxidation of Mephenytoin] which results in increased chemical synthesis of 4-hydroxymephenytoin, in Microsomes, Liver (PMID 28726718)
